MiR-30a regulates cancer cell response to chemotherapy through SNAI1/IRS1/AKT pathway
MiR-30a regulates cancer cell response to chemotherapy through SNAI1/IRS1/AKT pathway. Tingting Wang, et al. Cell Death Dis. 2019 Mar;10(3):153. PMC6377638, Fig. 7

MiR-30a regulates cancer cell response to chemotherapy through SNAI1/IRS1/ERK/AKT pathway. On the other hand, miR-30a is a downstream target gene of AKT-FOXO30a that forms a feedback loop. In addition, it is highly possible that other miRNAs identified by miRNA screen may also be involved in gemcitabine response and are worth exploring further
